An update on sphingosine-1-phosphate and other sphingolipid mediators
An update on sphingosine-1-phosphate and other sphingolipid mediators. Henrik Fyrst, et al. Nat Chem Biol. ;6(7):489-497. PMC3001344, F4

S1P signaling contributes to many aspects of innate and adaptive immunity. Pharmacological modulation of this pathway may attenuate tissue injury from autoimmune diseases, ischemia, sepsis and other conditions. 1) S1P/S1P1,2,3 mediates cardioprotection. Pharmacological activation of S1P1 and/or inhibition of SPL protect against cardiac and renal ischemia/reperfusion injury. 2) Lymph S1P is generated by lymphatic endothelium. This S1P source is required for lymphatic patterning and lymphocyte egress from lymph nodes and Peyer's patches. FTY720-phosphate blocks lymphocyte trafficking through functional antagonism and prolonged downregulation of S1P1 . 3) S1P/S1P2 inhibits macrophage migration. S1P signaling contributes to trafficking/effector functions of bone marrow (BM)-derived cells of innate immune system. 4) S1P regulates thymic endothelial P-selectin expression, settling of TCPs and mature T cell egress at the thymic corticomedullary junction, where pericyte-generated S1P guides S1P1-expressing thymocytes into the circulation. 5) SPL in the thymus helps establish S1P chemotactic gradients. 6) Complement activation induces release of S1P from erythrocytes, facilitating hematopoietic progenitor cell egress from BM. 7) S1P/S1P1 facilitates pre-B cell egress from BM into the circulation. 8) S1P/S1P1 regulates migratory behavior of osteoclast precursors (relevant to pathophysiology of rheumatoid arthritis and osteoporosis). 9) S1P/S1P1,5 facilitates NK cell egress from BM and lymph nodes. 10) S1P/S1P1 induces marginal zone B cell migration into follicles. 11) S1P/S1P1 and SPL inhibition reduce endotoxin-induced lung injury. 12) HDL-bound S1P may mediate protection from atherosclerosis. 13) S1P/S1P1,2,3 regulates vascular permeability and arterial pressure. 14) Erythrocytes and platelets generate blood S1P.
